Reaction: ADP (MNXM40333) + a reduced glutaredoxin (MNXM738115) = an oxidized glutaredoxin (MNXM733039) + dADP (MNXM735047) + H2O (WATER)
Mass and charge balanced.

The same reaction in each source database:
- MetaCyc: dADP + an oxidized NrdH glutaredoxin-like protein + H2O <= ADP + a reduced NrdH glutaredoxin-like protein

Names: ribonucleoside-diphosphate reductase
EC numbers: 1.17.4.1 (ribonucleoside-diphosphate reductase)
Source identifiers: MetaCyc RXN0-747
MetaNetX MNXR123415
